5-alpha-Dihydroprogesterone
Homo sapiens, Comparative Toxicogenomics Database, MeSH D043582

5-alpha-Dihydroprogesterone results in increased expression of mRNA:
- BCL2 (PMID 19931389)
- ESR1 (PMID 17683929)

5-alpha-Dihydroprogesterone results in increased activity of protein:
- NR1I3 (PMID 28927721)

Interactions in context:
- AKR1C1 protein affects the reduction of 5-alpha-Dihydroprogesterone (PMID 12604236)
- AKR1C1 protein results in increased reduction of 5-alpha-Dihydroprogesterone (PMID 11995921)
- AKR1C2 protein affects the reduction of 5-alpha-Dihydroprogesterone (PMID 12604236)
- AKR1C2 protein results in increased reduction of 5-alpha-Dihydroprogesterone (PMID 11995921)
- AKR1C3 protein results in increased chemical synthesis of 5-alpha-Dihydroprogesterone (PMID 25463305)
- AKR1C4 protein affects the reduction of 5-alpha-Dihydroprogesterone (PMID 12604236)
- AKR1D1 protein results in increased chemical synthesis of 5-alpha-Dihydroprogesterone (PMID 18624455)
- 3-hydroxypregn-4-en-20-one inhibits the reaction [5-alpha-Dihydroprogesterone results in increased expression of BCL2 mRNA] (PMID 19931389)
- CYP17A1 protein results in increased hydroxylation of 5-alpha-Dihydroprogesterone (PMID 14522586)
- 5-alpha-Dihydroprogesterone binds to and results in increased activity of NR1I2 protein (PMID 16054614, 21291553)
- SRD5A1 protein results in increased chemical synthesis of 5-alpha-Dihydroprogesterone (PMID 25463305)
- [SRD5A1 protein results in increased metabolism of Progesterone] which results in increased chemical synthesis of 5-alpha-Dihydroprogesterone (PMID 23183084)
